Proposed schematic
Regulation of Metformin Response by Breast Cancer Associated Gene 2. Daniela Buac, et al. Neoplasia. 2013 Dec;15(12):1379-1390. PMC3884529, F6

Proposed schematic. At the basal level, AKT works to stabilize BCA2 so that it is free to ubiquitinate protein substrates, including those controlling phosphorylation/dephosphorylation of AMPKα1 at Thr172, targeting them for degradation through the ubiquitin-proteasome pathway, resulting in inhibition of AMPK signaling in breast cancer cells. The activation of AMPK by metformin or AICAR, however, increases BCA2 protein levels, inciting a potential cancer cell survival involving PI3K/Akt. Therefore, the balance of AMPK and PI3K/AKT/BCA2 might control breast cancer cell sensitivity to metformin therapy and the tumor cell life-death switch.

Candidate Homo sapiens genes, from OCR of the figure and alias matching: PRKAG3, PRKAG2, AKT1, PIK3CB, PIK3R4, AKT3, PRKAA2, MTOR, PIK3CD, AKT2, PRKAB2, PRKAA1, PIK3R6, PIK3R5, PIK3R3, PRKAB1, PIK3CA, PIK3CG, PRKAG1
